Pathway figure: Conserved longevity-regulatory components of insulin/IGF-1 signaling pathway in C
Paper: The role of insulin/IGF-1 signaling in the longevity of model invertebrates, C. elegans and D. melanogaster. Ozlem Altintas, et al. BMB Rep. 2016 Feb 29;49(2):81-92. PMC4915121, F1
Text mining of the figure suggests these Caenorhabditis elegans genes: daf-2, ist-1, age-1, pdk-1, akt-1, skn-1
Text mining of the figure suggests these Drosophila melanogaster genes: Ist1, chico, Pdk1, longevity
Text mining of the figure suggests these Homo sapiens genes: IST1, PDK1, AKT1

Caption: Conserved longevity-regulatory components of insulin/IGF-1 signaling pathway in C. elegans and D. melanogaster. Insulin-like peptides (ILPs in Caenorhabditis elegans and DILPs in Drosophila melanogaster) bind to insulin/IGF-1 receptor (DAF-2 in C. elegans and dInR in D. melanogaster) and lead to its phosphorylation. Inhibition of insulin/IGF-1 receptor results in decreased binding to the insulin receptor substrate (IST-1 in C. elegans and CHICO in D. melanogaster), which in turn decreases the activity of phosphoinositide-3 kinase (AGE-1 in C. elegans and PI3K in D. melanogaster) that converts PIP2 to PIP3; conversely, the PTEN phosphatase (DAF-18 in C. elegans and dPTEN in D. melanogaster) functions to antagonize the activity of the phosphoinositide-3 kinase by converting PIP3 to PIP2. Decreased PIP3 levels lead to decreased activities of phosphoinositide-dependent kinase 1 (PDK-1 in C. elegans and dPDK1 in D. melanogaster) and the serine/threonine-specific protein kinase B (AKT-1/-2 in C. elegans and dAkt1 in D. melanogaster), and the activation of downstream transcription factor FOXO (DAF-16 in C. elegans and dFOXO in D. melanogaster). Reduced insulin/IGF-1 signaling in C. elegans also increases the activities of heat shock transcription factor-1 (HSF-1) and SKN-1 (NRF2). These transcription factors regulate the expression of target genes, which contribute to longevity.
